OptFlux repository model iCY1106: Metabolism of Cofactors and Vitamins:Vitamin B13 metabolism
Organism: an organism that the file does not name
1 reaction and 1 gene.

- 2-oxoglutarate + o-phospho-4-hydroxy-l-threonine ⇌ l-glutamate + 3-hydroxy-4-phospho-hydroxy-alpha-ketobutyrate in the mitochondrion. phosphoserine aminotransferase (EC 2.6.1.52), encoded by MA-182-115.